Dopamine Activation of Neurological Reward System
Source: PathBank, through Pathway Commons. Organism: Homo sapiens.
Genes (8): ADCY2, DRD1, GNAS, PRKACB, PRKAR1A, PRKAR1B, PRKAR2A, PRKAR2B
Small molecules (4): 3',5'-cyclic AMP; ATP; diphosphate(4-); dopamine
Pathway Commons derived these pairs by rule from the database's reactions. Any PMIDs belong to those reactions, and may not test the pair.

Network:
- ADCY2 changes the state of PRKAR1A, PRKAR1B, PRKAR2A, PRKAR2B [PMID 1677768, 2001286, 2114169, 3104109, 6328915, 7589461 and 23 more].
- GNAS changes the state of PRKAR1A, PRKAR1B [PMID 1677768, 2001286, 2114169, 3104109, 6328915, 7589461 and 26 more]; PRKAR2A, PRKAR2B [PMID 1677768, 2001286, 2114169, 3104109, 6328915, 7589461 and 23 more].
- ATP is consumed under control of ADCY2 [PMID 7814360, 12834807, 14734786]; GNAS.
- ATP is used to produce 3',5'-cyclic AMP [PMID 6285339, 7814360, 12724328, 12834807, 14734786, 15521361]; diphosphate(4-).
- ADCY2 controls production of 3',5'-cyclic AMP [PMID 7814360, 12834807, 14734786]; diphosphate(4-).
- GNAS controls production of 3',5'-cyclic AMP [PMID 11895442, 12724320, 15598656]; diphosphate(4-).
- DRD1 controls transport of the chemical dopamine.
- PRKACB controls transport of the chemical 3',5'-cyclic AMP.